Regulon: NrdR regulon
Species: Kocuria rhizophila DC2201
Database: RegPrecise 3
Biological process: Deoxyribonucleotide biosynthesis
Effector: Deoxyribonucleotides
Regulator family: NrdR
Regulator locus tag: KRH_14690
Regulog: NrdR - Micrococcineae
Regulator type: Transcription factor
Regulation mode: repressor
Size: 5 genes in 2 operons
Method: comparative genomics reconstruction; positions are relative to the first gene's start codon

Regulated operons:
- nrdI2. Site: CAACCAGATGTAGTGG at -193 (score 4.8). Genes: nrdI2 (KRH_00590): Ribonucleotide reduction protein NrdI.
- nrdH-nrdI-nrdE-nrdF. Sites: CCACATCATGTTGGGT at -148 (score 4.5); CCACTAGATGTAGTAT at -116 (score 5.1). Genes: nrdH (KRH_11580): Glutaredoxin-like protein NrdH, required for reduction of Ribonucleotide reductase class Ib; nrdI (KRH_11590): Ribonucleotide reduction protein NrdI; nrdE (KRH_11600): Ribonucleotide reductase of class Ib (aerobic), alpha subunit (EC 1.17.4.1); nrdF (KRH_11610): Ribonucleotide reductase of class Ib (aerobic), beta subunit (EC 1.17.4.1).
